Tec-Campos2020 - Azotobacter vinelandii DJ metabolism (BioModels MODEL2204190001): Transport reactions (part 4 of 8)
Organism: Azotobacter vinelandii
802 reactions and 449 genes.

305. Enterochelin transport (secretion) (FEENTERtpp)
   H+ [periplasm] + Enterochelin [cytosol] => H+ [cytosol] + Enterochelin [periplasm]

306. Enterochelin transport (secretion periplasm) (FEENTERtex)
   H+ [periplasm] + Enterochelin [periplasm] => H+ [cytosol] + Enterochelin [extracellular space]
   Genes: Avin_16260

307. Ferroxamine (minus Fe3) secretion (to periplasm) (FEOXAMUtpp)
   H+ [periplasm] + Ferroxamine minus Fe(3) [cytosol] => H+ [cytosol] + Ferroxamine minus Fe(3) [periplasm]

308. Ferroxamine (minus Fe3) secretion (to extracellular) (FEOXAMUtex)
   H+ [periplasm] + Ferroxamine minus Fe(3) [periplasm] => H+ [cytosol] + Ferroxamine minus Fe(3) [extracellular space]

309. Ferrichrome (minus Fe) secretion (to periplasm) (FECRMUtpp)
   H+ [periplasm] + Ferrichrome minus Fe(III) [cytosol] => H+ [cytosol] + Ferrichrome minus Fe(III) [periplasm]

310. Ferrichrome (minus Fe) secretion (to extracellular) (FECRMUtex)
   H+ [periplasm] + Ferrichrome minus Fe(III) [periplasm] => H+ [cytosol] + Ferrichrome minus Fe(III) [extracellular space]

311. Putrescine transport in via proton symport (PTRCt2pp)
   Putrescine [periplasm] + H+ [periplasm] => H+ [cytosol] + Putrescine [cytosol]
   Genes: Avin_48730 or Avin_48740 or Avin_48750 or Avin_48760

312. Ethanesulfonate transport via diffusion (extracellular to periplasm) (ETHSO3tex)
   Ethanesulfonate [extracellular space] <=> Ethanesulfonate [periplasm]
   Genes: Avin_09190 or Avin_16650 or Avin_22010 or Avin_26940 or Avin_27200 or Avin_33610 or Avin_41140 or Avin_50210 or Avin_50270 or Avin_51360 or Avin_10930 or Avin_51430 or Avin_51630

313. Ethanesulfonate transport via ABC system (periplasm) (ETHSO3abcpp)
   ATP [cytosol] + H2O [cytosol] + Ethanesulfonate [periplasm] => H+ [cytosol] + ADP [cytosol] + Phosphate [cytosol] + Ethanesulfonate [cytosol]
   Genes: Avin_21600 or Avin_22520 or Avin_29400 or (Avin_30490 and Avin_14700) or Avin_21300 or Avin_21610 or Avin_22550 or Avin_23060 or Avin_29410 or Avin_30480 or Avin_30910 or Avin_31130 or Avin_31750 or (Avin_48750 and Avin_21720) or Avin_30510 or Avin_31680 or Avin_40070

314. Butanesulfonate transport via diffusion (extracellular to periplasm) (BUTSO3tex)
   Butanesulfonate [extracellular space] <=> Butanesulfonate [periplasm]
   Genes: Avin_09190 or Avin_16650 or Avin_22010 or Avin_26940 or Avin_27200 or Avin_33610 or Avin_41140 or Avin_50210 or Avin_50270 or Avin_51360 or Avin_10930 or Avin_51430 or Avin_51630

315. Butanesulfonate transport via ABC system (periplasm) (BUTSO3abcpp)
   ATP [cytosol] + Butanesulfonate [periplasm] + H2O [cytosol] => H+ [cytosol] + ADP [cytosol] + Phosphate [cytosol] + Butanesulfonate [cytosol]
   Genes: Avin_21600 or Avin_22520 or Avin_29400 or (Avin_30490 and Avin_14700) or Avin_21300 or Avin_21610 or Avin_22550 or Avin_23060 or Avin_29410 or Avin_30480 or Avin_30910 or Avin_31130 or Avin_31750 or (Avin_48750 and Avin_21720) or Avin_30510 or Avin_31680 or Avin_40070 or Avin_08090 or Avin_14020 or Avin_21300 or Avin_21980 or Avin_44540

316. Lipoate transport via diffusion (extracellular to periplasm) (LIPOtex)
   Lipoate [extracellular space] <=> Lipoate [periplasm]
   Genes: Avin_09190 or Avin_16650 or Avin_22010 or Avin_26940 or Avin_27200 or Avin_33610 or Avin_41140 or Avin_50210 or Avin_50270 or Avin_51360 or Avin_10930 or Avin_51430 or Avin_51630

317. Lipoate transport via proton symport (periplasm) (LIPOt2pp)
   H+ [periplasm] + Lipoate [periplasm] => H+ [cytosol] + Lipoate [cytosol]

318. Protoheme transport via ABC system (periplasm) (PHEMEabcpp), EC 3.6.3.41
   ATP [cytosol] + H2O [cytosol] + Protoheme [cytosol] => H+ [cytosol] + Protoheme [periplasm] + ADP [cytosol] + Phosphate [cytosol]
   Genes: Avin_30360 and Avin_30370 and Avin_30380 and Avin_30390 and Avin_30400 and Avin_30410 and Avin_30420 and Avin_30430 and Avin_30440 and Avin_30450

319. Protoheme transport irreversible out via diffusion (periplasm to extracellular) (PHEMEtiex)
   Protoheme [periplasm] => Protoheme [extracellular space]

320. Beta D-galactose transport via diffusion (extracellular to periplasm) (GALBDtex)
   Beta D-Galactose [extracellular space] <=> Beta D-Galactose [periplasm]
   Genes: Avin_09190 or Avin_16650 or Avin_22010 or Avin_26940 or Avin_27200 or Avin_33610 or Avin_41140 or Avin_50210 or Avin_50270 or Avin_51360 or Avin_10930 or Avin_51430 or Avin_51630

321. Sulfoaceate transport via diffusion (extracellular to periplasm) (SULFACtex)
   Sulfoacetate [extracellular space] <=> Sulfoacetate [periplasm]
   Genes: Avin_09190 or Avin_16650 or Avin_22010 or Avin_26940 or Avin_27200 or Avin_33610 or Avin_41140 or Avin_50210 or Avin_50270 or Avin_51360 or Avin_10930 or Avin_51430 or Avin_51630

322. Sulfoacetate transport via ABC system (periplasm) (SULFACabcpp)
   ATP [cytosol] + H2O [cytosol] + Sulfoacetate [periplasm] => H+ [cytosol] + Sulfoacetate [cytosol] + ADP [cytosol] + Phosphate [cytosol]
   Genes: Avin_21600 or Avin_22520 or Avin_29400 or (Avin_30490 and Avin_14700) or Avin_21300 or Avin_21610 or Avin_22550 or Avin_23060 or Avin_29410 or Avin_30480 or Avin_30910 or Avin_31130 or Avin_31750 or (Avin_48750 and Avin_21720) or Avin_30510 or Avin_31680 or Avin_40070

323. Copper (Cu +1) ABC transporter (periplasm) (CU1abcpp), EC 3.6.3.54
   ATP [cytosol] + H2O [cytosol] + Cu+ [cytosol] => H+ [cytosol] + ADP [cytosol] + Phosphate [cytosol] + Cu+ [periplasm]
   Genes: Avin_21010

324. Copper (Cu+1) transport via diffusion (extracellular to periplasm) (CUtex)
   Cu+ [extracellular space] <=> Cu+ [periplasm]
   Genes: Avin_09190 or Avin_16650 or Avin_22010 or Avin_26940 or Avin_27200 or Avin_33610 or Avin_41140 or Avin_50210 or Avin_50270 or Avin_51360 or Avin_10930 or Avin_51430 or Avin_51630

325. Mercury (Hg+2) ABC transporter (periplasm) (HG2abcpp)
   Mercury charged 2 [cytosol] + ATP [cytosol] + H2O [cytosol] => H+ [cytosol] + ADP [cytosol] + Phosphate [cytosol] + Mercury charged 2 [periplasm]
   Genes: Avin_18520 or Avin_21010

326. Mercury (Hg+2) transport via diffusion (extracellular to periplasm) (HG2tex)
   Mercury charged 2 [extracellular space] <=> Mercury charged 2 [periplasm]
   Genes: Avin_09190 or Avin_16650 or Avin_22010 or Avin_26940 or Avin_27200 or Avin_33610 or Avin_41140 or Avin_50210 or Avin_50270 or Avin_51360 or Avin_10930 or Avin_51430 or Avin_51630

327. Nitric oxide transport via diffusion (extracellular to periplasm) (NOtex)
   Nitric oxide [extracellular space] <=> Nitric oxide [periplasm]
   Genes: Avin_09190 or Avin_16650 or Avin_22010 or Avin_26940 or Avin_27200 or Avin_33610 or Avin_41140 or Avin_50210 or Avin_50270 or Avin_51360 or Avin_10930 or Avin_51430 or Avin_51630

328. NO transport (diffusion) (NOtpp)
   Nitric oxide [periplasm] <=> Nitric oxide [cytosol]

329. Nitrious oxide transport via diffusion (extracellular to periplasm) (N2Otex)
   Nitrous oxide [extracellular space] <=> Nitrous oxide [periplasm]
   Genes: Avin_09190 or Avin_16650 or Avin_22010 or Avin_26940 or Avin_27200 or Avin_33610 or Avin_41140 or Avin_50210 or Avin_50270 or Avin_51360 or Avin_10930 or Avin_51430 or Avin_51630

330. Nitrious oxide transport (diffusion) (N2Otpp)
   Nitrous oxide [periplasm] <=> Nitrous oxide [cytosol]

331. Cronobetaine outward transport (H+ antiport) (CTBTt2rpp)
   Crotonobetaine [periplasm] + H+ [periplasm] <=> H+ [cytosol] + Crotonobetaine [cytosol]
   Genes: Avin_24920

332. Phenethylamine transport via diffusion (extracellular to periplasm) (PEAMNtex)
   Phenethylamine [extracellular space] <=> Phenethylamine [periplasm]
   Genes: Avin_09190 or Avin_16650 or Avin_22010 or Avin_26940 or Avin_27200 or Avin_33610 or Avin_41140 or Avin_50210 or Avin_50270 or Avin_51360 or Avin_10930 or Avin_51430 or Avin_51630

333. Phenethylacetaldehyde transport via diffusion (extracellular to periplasm) (PACALDtex)
   Phenylacetaldehyde [extracellular space] <=> Phenylacetaldehyde [periplasm]
   Genes: Avin_09190 or Avin_16650 or Avin_22010 or Avin_26940 or Avin_27200 or Avin_33610 or Avin_41140 or Avin_50210 or Avin_50270 or Avin_51360 or Avin_10930 or Avin_51430 or Avin_51630

334. Phenylacetaldehyde reversible transport via proton symport (periplasm) (PACALDt2rpp)
   H+ [periplasm] + Phenylacetaldehyde [periplasm] <=> H+ [cytosol] + Phenylacetaldehyde [cytosol]

335. Cyanide transport via diffusion (extracellular to periplasm) (CYANtex)
   Hydrogen cyanide [extracellular space] <=> Hydrogen cyanide [periplasm]
   Genes: Avin_09190 or Avin_16650 or Avin_22010 or Avin_26940 or Avin_27200 or Avin_33610 or Avin_41140 or Avin_50210 or Avin_50270 or Avin_51360 or Avin_10930 or Avin_51430 or Avin_51630

336. Sulfite transport via diffusion (extracellular to periplasm) (SO3tex)
   Sulfite [extracellular space] <=> Sulfite [periplasm]
   Genes: Avin_09190 or Avin_16650 or Avin_22010 or Avin_26940 or Avin_27200 or Avin_33610 or Avin_41140 or Avin_50210 or Avin_50270 or Avin_51360 or Avin_10930 or Avin_51430 or Avin_51630

337. Sulfite transport via ABC system (periplasm) (SO3abcpp)
   Sulfite [periplasm] + ATP [cytosol] + H2O [cytosol] => H+ [cytosol] + ADP [cytosol] + Sulfite [cytosol] + Phosphate [cytosol]
   Genes: Avin_03370 or Avin_07290 or Avin_08090 or Avin_14020 or Avin_21300 or Avin_21980 or Avin_22550 or Avin_27370 or Avin_29410 or Avin_30910 or Avin_31130 or Avin_31750 or Avin_44540 or Avin_48750 or Avin_50650 or (Avin_31720 and Avin_31730 and Avin_31740)

338. Thiocyanate transport via diffusion (extracellular to periplasm) (TCYNTtex)
   Thiocyanate [extracellular space] <=> Thiocyanate [periplasm]
   Genes: Avin_09190 or Avin_16650 or Avin_22010 or Avin_26940 or Avin_27200 or Avin_33610 or Avin_41140 or Avin_50210 or Avin_50270 or Avin_51360 or Avin_10930 or Avin_51430 or Avin_51630

339. L-methionine S-oxide diffusion (extracellular) (METSOX1tex)
   L-Methionine Sulfoxide [extracellular space] <=> L-Methionine Sulfoxide [periplasm]
   Genes: Avin_29240 or Avin_13980

340. L-methionine S-oxide transport via ABC system (periplasm) (METSOX1abcpp)
   ATP [cytosol] + L-Methionine Sulfoxide [periplasm] + H2O [cytosol] => H+ [cytosol] + ADP [cytosol] + Phosphate [cytosol] + L-Methionine Sulfoxide [cytosol]
   Genes: Avin_29240 or Avin_13980

341. L-methionine R-oxide diffusion (extracellular) (METSOX2tex)
   L-methionine-R-sulfoxide [extracellular space] <=> L-methionine-R-sulfoxide [periplasm]
   Genes: Avin_29240 or Avin_13980

342. L-methionine R-oxide transport via ABC system (periplasm) (METSOX2abcpp)
   ATP [cytosol] + L-methionine-R-sulfoxide [periplasm] + H2O [cytosol] => H+ [cytosol] + ADP [cytosol] + Phosphate [cytosol] + L-methionine-R-sulfoxide [cytosol]
   Genes: Avin_29240 or Avin_13980

343. 3UMP transport via diffusion (extracellular to periplasm) (3UMPtex)
   3 UMP [extracellular space] <=> 3 UMP [periplasm]
   Genes: Avin_09190 or Avin_16650 or Avin_22010 or Avin_26940 or Avin_27200 or Avin_33610 or Avin_41140 or Avin_50210 or Avin_50270 or Avin_51360 or Avin_10930 or Avin_51430 or Avin_51630

344. 3GMP transport via diffusion (extracellular to periplasm) (3GMPtex)
   Guanosine 3 phosphate [extracellular space] <=> Guanosine 3 phosphate [periplasm]
   Genes: Avin_09190 or Avin_16650 or Avin_22010 or Avin_26940 or Avin_27200 or Avin_33610 or Avin_41140 or Avin_50210 or Avin_50270 or Avin_51360 or Avin_10930 or Avin_51430 or Avin_51630

345. Dopamine transport via diffusion (extracellular to periplasm) (DOPAtex)
   Dopamine [extracellular space] <=> Dopamine [periplasm]
   Genes: Avin_09190 or Avin_16650 or Avin_22010 or Avin_26940 or Avin_27200 or Avin_33610 or Avin_41140 or Avin_50210 or Avin_50270 or Avin_51360 or Avin_10930 or Avin_51430 or Avin_51630

346. 4-hydroxyphenylacetaldehyde transport via diffusion (extracellular to periplasm) (4HOXPACDtex)
   4-Hydroxyphenylacetaldehyde [extracellular space] <=> 4-Hydroxyphenylacetaldehyde [periplasm]
   Genes: Avin_09190 or Avin_16650 or Avin_22010 or Avin_26940 or Avin_27200 or Avin_33610 or Avin_41140 or Avin_50210 or Avin_50270 or Avin_51360 or Avin_10930 or Avin_51430 or Avin_51630

347. Glycerophosphserine transport via diffusion (extracellular to periplasm) (G3PStex)
   Glycerophosphoserine [extracellular space] <=> Glycerophosphoserine [periplasm]
   Genes: Avin_09190 or Avin_16650 or Avin_22010 or Avin_26940 or Avin_27200 or Avin_33610 or Avin_41140 or Avin_50210 or Avin_50270 or Avin_51360 or Avin_10930 or Avin_51430 or Avin_51630

348. Sn-glycerol-3-phosphoserine transport via ABC system (periplasm) (G3PSabcpp)
   ATP [cytosol] + H2O [cytosol] + Glycerophosphoserine [periplasm] => H+ [cytosol] + Glycerophosphoserine [cytosol] + ADP [cytosol] + Phosphate [cytosol]
   Genes: (Avin_08090 or Avin_22550 or Avin_31130 or Avin_44540 or Avin_27370) and (Avin_21350 or Avin_29280 or Avin_27400)

349. N-acetyl-D-galactosamine 1-phosphate transport via diffusion (extracellular to periplasm) (ACGAL1Ptex)
   N-Acetyl-D-galactosamine 1-phosphate [extracellular space] <=> N-Acetyl-D-galactosamine 1-phosphate [periplasm]
   Genes: Avin_09190 or Avin_16650 or Avin_22010 or Avin_26940 or Avin_27200 or Avin_33610 or Avin_41140 or Avin_50210 or Avin_50270 or Avin_51360 or Avin_10930 or Avin_51430 or Avin_51630

350. D-glucuronate 1-phosphate transport via diffusion (extracellular to periplasm) (GLCUR1Ptex)
   D-Glucuronate 1-phosphate [extracellular space] <=> D-Glucuronate 1-phosphate [periplasm]
   Genes: Avin_09190 or Avin_16650 or Avin_22010 or Avin_26940 or Avin_27200 or Avin_33610 or Avin_41140 or Avin_50210 or Avin_50270 or Avin_51360 or Avin_10930 or Avin_51430 or Avin_51630

351. UDP-D-glucuronate transport via diffusion (extracellular to periplasm) (UDPGLCURtex)
   UDP-D-glucuronate [extracellular space] <=> UDP-D-glucuronate [periplasm]
   Genes: Avin_09190 or Avin_16650 or Avin_22010 or Avin_26940 or Avin_27200 or Avin_33610 or Avin_41140 or Avin_50210 or Avin_50270 or Avin_51360 or Avin_10930 or Avin_51430 or Avin_51630

352. Isethionate transport via diffusion (extracellular to periplasm) (ISETACtex)
   Isethionic acid [extracellular space] <=> Isethionic acid [periplasm]
   Genes: Avin_09190 or Avin_16650 or Avin_22010 or Avin_26940 or Avin_27200 or Avin_33610 or Avin_41140 or Avin_50210 or Avin_50270 or Avin_51360 or Avin_10930 or Avin_51430 or Avin_51630

353. Isethionate transport via ABC system (periplasm) (ISETACabcpp)
   Isethionic acid [periplasm] + ATP [cytosol] + H2O [cytosol] => H+ [cytosol] + ADP [cytosol] + Phosphate [cytosol] + Isethionic acid [cytosol]
   Genes: ((Avin_21970 or Avin_30880 or Avin_30920) and (Avin_21980 or Avin_30910) and (Avin_21990 or Avin_30900)) or ((Avin_21720 or Avin_30510) and Avin_30480 and Avin_30490) or Avin_08100 or Avin_08130 or Avin_08170 or Avin_21600 or Avin_22500 or Avin_22520 or Avin_22530 or Avin_43900

354. UDPglucose transport via diffusion (extracellular to periplasm) (UDPGtex)
   UDPglucose [extracellular space] <=> UDPglucose [periplasm]
   Genes: Avin_09190 or Avin_16650 or Avin_22010 or Avin_26940 or Avin_27200 or Avin_33610 or Avin_41140 or Avin_50210 or Avin_50270 or Avin_51360 or Avin_10930 or Avin_51430 or Avin_51630

355. UDPgalactose transport via diffusion (extracellular to periplasm) (UDPGALtex)
   UDPgalactose [extracellular space] <=> UDPgalactose [periplasm]
   Genes: Avin_09190 or Avin_16650 or Avin_22010 or Avin_26940 or Avin_27200 or Avin_33610 or Avin_41140 or Avin_50210 or Avin_50270 or Avin_51360 or Avin_10930 or Avin_51430 or Avin_51630

356. N-acetyl-D-glucosamine 1-phosphate transport via diffusion (extracellular to periplasm) (ACGAM1Ptex)
   N-Acetyl-D-glucosamine 1-phosphate [extracellular space] <=> N-Acetyl-D-glucosamine 1-phosphate [periplasm]
   Genes: Avin_09190 or Avin_16650 or Avin_22010 or Avin_26940 or Avin_27200 or Avin_33610 or Avin_41140 or Avin_50210 or Avin_50270 or Avin_51360 or Avin_10930 or Avin_51430 or Avin_51630

357. UDP-N-acetyl-D-glucosamine transport via diffusion (extracellular to periplasm) (UACGAMtex)
   UDP-N-acetyl-D-glucosamine [extracellular space] <=> UDP-N-acetyl-D-glucosamine [periplasm]
   Genes: Avin_09190 or Avin_16650 or Avin_22010 or Avin_26940 or Avin_27200 or Avin_33610 or Avin_41140 or Avin_50210 or Avin_50270 or Avin_51360 or Avin_10930 or Avin_51430 or Avin_51630

358. UDP-N-acetyl-D-galactosamine transport via diffusion (extracellular to periplasm) (UDPACGALtex)
   UDP-N-acetyl-D-galactosamine [extracellular space] <=> UDP-N-acetyl-D-galactosamine [periplasm]
   Genes: Avin_09190 or Avin_16650 or Avin_22010 or Avin_26940 or Avin_27200 or Avin_33610 or Avin_41140 or Avin_50210 or Avin_50270 or Avin_51360 or Avin_10930 or Avin_51430 or Avin_51630

359. Methanesulfonate transport via diffusion (extracellular to periplasm) (MSO3tex)
   Methanesulfonate [extracellular space] <=> Methanesulfonate [periplasm]
   Genes: Avin_09190 or Avin_16650 or Avin_22010 or Avin_26940 or Avin_27200 or Avin_33610 or Avin_41140 or Avin_50210 or Avin_50270 or Avin_51360 or Avin_10930 or Avin_51430 or Avin_51630

360. Methanesulfonate transport via ABC system (periplasm) (MSO3abcpp)
   ATP [cytosol] + H2O [cytosol] + Methanesulfonate [periplasm] => H+ [cytosol] + ADP [cytosol] + Phosphate [cytosol] + Methanesulfonate [cytosol]
   Genes: Avin_14700 or Avin_21300 or Avin_21610 or Avin_22550 or Avin_23060 or Avin_29410 or Avin_30480 or Avin_30910 or Avin_31130 or Avin_31750 or (Avin_48750 and Avin_21720) or Avin_30510 or Avin_31680 or (Avin_40070 and Avin_21600) or Avin_22520 or Avin_29400 or Avin_30490

361. GlcNAc-anhMurNAc tripeptide transport in via proton symport (periplasm) (AGM3Pt2pp)
   H+ [periplasm] + N-Acetyl-D-glucosamine(anhydrous)N-Acetylmuramyl-tripeptide [periplasm] => H+ [cytosol] + N-Acetyl-D-glucosamine(anhydrous)N-Acetylmuramyl-tripeptide [cytosol]
   Genes: Avin_13400

362. GlcNAc-anhMurNAc tetrapeptide transport in via proton symport (periplasm) (AGM4Pt2pp)
   H+ [periplasm] + N-Acetyl-D-glucosamine(anhydrous)N-Acetylmuramyl-tetrapeptide [periplasm] => H+ [cytosol] + N-Acetyl-D-glucosamine(anhydrous)N-Acetylmuramyl-tetrapeptide [cytosol]
   Genes: Avin_13400

363. Silver transport out via proton antiport (AGt3)
   H+ [extracellular space] + Silver [cytosol] => H+ [cytosol] + Silver [extracellular space]
   Genes: (Avin_08520 and Avin_08530 and Avin_08540) or (Avin_18540 and Avin_18560 and Avin_18570)

364. Cadmium (Cd+2) transport out via proton antiport (periplasm) (CD2t3pp)
   Cadmium [cytosol] + H+ [periplasm] => H+ [cytosol] + Cadmium [periplasm]
   Genes: Avin_08520

365. Glycerol-2-phosphate transport via diffusion (extracellular to periplasm) (GLYC2Ptex)
   Glycerol 2-phosphate [extracellular space] <=> Glycerol 2-phosphate [periplasm]
   Genes: Avin_09190 or Avin_16650 or Avin_22010 or Avin_26940 or Avin_27200 or Avin_33610 or Avin_41140 or Avin_50210 or Avin_50270 or Avin_51360 or Avin_10930 or Avin_51430 or Avin_51630

366. Sn-Glycerol 2-phosphate transport via ABC system (periplasm) (GLYC2Pabcpp)
   ATP [cytosol] + Glycerol 2-phosphate [periplasm] + H2O [cytosol] => H+ [cytosol] + ADP [cytosol] + Phosphate [cytosol] + Glycerol 2-phosphate [cytosol]
   Genes: (Avin_08090 or Avin_22550 or Avin_31130 or Avin_44540 or Avin_27370) and (Avin_21350 or Avin_29280 or Avin_27400)

367. Phospho-L-serine transport via diffusion (extracellular to periplasm) (PSERtex)
   O-Phospho-L-serine [extracellular space] <=> O-Phospho-L-serine [periplasm]
   Genes: Avin_09190 or Avin_16650 or Avin_22010 or Avin_26940 or Avin_27200 or Avin_33610 or Avin_41140 or Avin_50210 or Avin_50270 or Avin_51360 or Avin_10930 or Avin_51430 or Avin_51630

368. Ribose 5-phosphate transport via diffusion (extracellular to periplasm) (R5Ptex)
   Alpha-D-Ribose 5-phosphate [extracellular space] <=> Alpha-D-Ribose 5-phosphate [periplasm]
   Genes: Avin_09190 or Avin_16650 or Avin_22010 or Avin_26940 or Avin_27200 or Avin_33610 or Avin_41140 or Avin_50210 or Avin_50270 or Avin_51360 or Avin_10930 or Avin_51430 or Avin_51630

369. Phospho-L-threonine transport via diffusion (extracellular to periplasm) (THRPtex)
   L-Threonine O-3-phosphate [extracellular space] <=> L-Threonine O-3-phosphate [periplasm]
   Genes: Avin_09190 or Avin_16650 or Avin_22010 or Avin_26940 or Avin_27200 or Avin_33610 or Avin_41140 or Avin_50210 or Avin_50270 or Avin_51360 or Avin_10930 or Avin_51430 or Avin_51630

370. Phopho-L-tyrosine transport via diffusion (extracellular to periplasm) (TYRPtex)
   Phosphotyrosine [extracellular space] <=> Phosphotyrosine [periplasm]
   Genes: Avin_09190 or Avin_16650 or Avin_22010 or Avin_26940 or Avin_27200 or Avin_33610 or Avin_41140 or Avin_50210 or Avin_50270 or Avin_51360 or Avin_10930 or Avin_51430 or Avin_51630

371. Coprogen unloaded secretion (CPGNUtpp)
   H+ [periplasm] + Coprogen unloaded (no Fe(III)) [cytosol] => H+ [cytosol] + Coprogen unloaded (no Fe(III)) [periplasm]

372. Coprogen unloaded secretion (extracellular) (CPGNUtex)
   H+ [periplasm] + Coprogen unloaded (no Fe(III)) [periplasm] => Coprogen unloaded (no Fe(III)) [extracellular space] + H+ [cytosol]

373. Fatty acid (dodecanoate) transport via facilitated irreversible diffusion (extracellular to periplasm) (DDCAtexi)
   Dodecanoate (n-C12:0) [extracellular space] => Dodecanoate (n-C12:0) [periplasm]
   Genes: Avin_34900

374. Fatty-acid-CoA ligase (dodecanoate transport via vectoral Co-A coupling) (FACOAL120t2pp)
   H+ [periplasm] + ATP [cytosol] + Dodecanoate (n-C12:0) [periplasm] + CoA [cytosol] => H+ [cytosol] + Dodecanoyl-CoA (n-C12:0CoA) [cytosol] + Diphosphate [cytosol] + AMP [cytosol]
   Genes: Avin_30140

375. Tetradecanoate transport via facilitated irreversible diffusion (extracellular to periplasm) (TTDCAtexi)
   Tetradecanoate (n-C14:0) [extracellular space] => Tetradecanoate (n-C14:0) [periplasm]
   Genes: Avin_34900

376. Fatty-acid-CoA ligase (tetradecanoate transport via vectoral Co-A coupling) (FACOAL140t2pp)
   H+ [periplasm] + ATP [cytosol] + Tetradecanoate (n-C14:0) [periplasm] + CoA [cytosol] => H+ [cytosol] + Tetradecanoyl-CoA (n-C14:0CoA) [cytosol] + Diphosphate [cytosol] + AMP [cytosol]
   Genes: Avin_30140

377. Hexadecanoate transport via facilitated irreversible diffusion (extracellular to periplasm) (HDCAtexi)
   Hexadecanoate (n-C16:0) [extracellular space] => Hexadecanoate (n-C16:0) [periplasm]
   Genes: Avin_34900

378. Fatty-acid-CoA ligase (hexadecanoate transport via vectoral Co-A coupling) (FACOAL160t2pp)
   Hexadecanoate (n-C16:0) [periplasm] + H+ [periplasm] + ATP [cytosol] + CoA [cytosol] => H+ [cytosol] + Diphosphate [cytosol] + Palmitoyl-CoA (n-C16:0CoA) [cytosol] + AMP [cytosol]
   Genes: Avin_30140

379. Indole transport via proton symport, irreversible (periplasm) (INDOLEt2pp)
   H+ [cytosol] + Indole [cytosol] => H+ [periplasm] + Indole [periplasm]
   Genes: Avin_14340 or Avin_14350 or Avin_18570 or Avin_28790 or Avin_28810 or Avin_33870 or Avin_44060 or (Avin_51550 and Avin_01880) or Avin_14330 or Avin_28820 or Avin_33860 or Avin_44050 or (Avin_51520 and Avin_16260)

380. Octadecanoate transport via facilitated irreversible diffusion (extracellular to periplasm) (OCDCAtexi)
   Octadecanoate (n-C18:0) [extracellular space] => Octadecanoate (n-C18:0) [periplasm]
   Genes: Avin_34900

381. Fatty-acid-CoA ligase (octadecanoate transport via vectoral Co-A coupling) (FACOAL180t2pp)
   H+ [periplasm] + ATP [cytosol] + Octadecanoate (n-C18:0) [periplasm] + CoA [cytosol] => H+ [cytosol] + Diphosphate [cytosol] + Stearoyl-CoA (n-C18:0CoA) [cytosol] + AMP [cytosol]
   Genes: Avin_30140

382. Octadecenoate (n-C18:1) transport via facilitated irreversible diffusion (extracellular to periplasm) (OCDCEAtexi)
   Octadecenoate (n-C18:1) [extracellular space] => Octadecenoate (n-C18:1) [periplasm]
   Genes: Avin_34900

383. Fatty-acid-CoA ligase (octadecenoate transport via vectoral Co-A coupling) (FACOAL181t2pp)
   Octadecenoate (n-C18:1) [periplasm] + H+ [periplasm] + ATP [cytosol] + CoA [cytosol] => H+ [cytosol] + Octadecenoyl-CoA (n-C18:1CoA) [cytosol] + Diphosphate [cytosol] + AMP [cytosol]
   Genes: Avin_30140

384. Glucose 6-phosphate transport via diffusion (extracellular to periplasm) (G6Ptex)
   D-Glucose 6-phosphate [extracellular space] <=> D-Glucose 6-phosphate [periplasm]
   Genes: Avin_09190 or Avin_16650 or Avin_22010 or Avin_26940 or Avin_27200 or Avin_33610 or Avin_41140 or Avin_50210 or Avin_50270 or Avin_51360 or Avin_10930 or Avin_51430 or Avin_51630

385. Glucose-6-phosphate transport via phosphate antiport (periplasm) (G6Pt6_2pp)
   D-Glucose 6-phosphate [periplasm] + 2 Phosphate [cytosol] => D-Glucose 6-phosphate [cytosol] + 2 Phosphate [periplasm]
   Genes: Avin_51290

386. Molybdate transport via diffusion (extracellular to periplasm) (MOBDtex)
   Molybdate [extracellular space] <=> Molybdate [periplasm]
   Genes: Avin_09190 or Avin_16650 or Avin_22010 or Avin_26940 or Avin_27200 or Avin_33610 or Avin_41140 or Avin_50210 or Avin_50270 or Avin_51360 or Avin_10930 or Avin_51430 or Avin_51630

387. Molybdate transport via ABC system (periplasm) (MOBDabcpp), EC 3.6.3.29
   ATP [cytosol] + Molybdate [periplasm] + H2O [cytosol] => H+ [cytosol] + ADP [cytosol] + Phosphate [cytosol] + Molybdate [cytosol]
   Genes: (Avin_50660 and Avin_01280) or (Avin_50650 and Avin_50670)

388. L-leucine transport via ABC system (periplasm) (LEUabcpp)
   ATP [cytosol] + H2O [cytosol] + L-Leucine [periplasm] => H+ [cytosol] + ADP [cytosol] + Phosphate [cytosol] + L-Leucine [cytosol]
   Genes: Avin_19620 or (Avin_26100 and Avin_19650) or (Avin_26140 and Avin_19640) or (Avin_26120 and Avin_19610) or Avin_26090 or (Avin_43710 and Avin_19630) or Avin_26110 or Avin_19650 or (Avin_26140 and Avin_19630) or (Avin_26110 and Avin_19620) or (Avin_26100 and Avin_19640) or (Avin_26120 and Avin_19610) or Avin_43710

389. Sodium proton antiporter (H:NA is 1.5) (periplasm) (NAt3_1p5pp)
   3 H+ [periplasm] + 2 Sodium [cytosol] => 3 H+ [cytosol] + 2 Sodium [periplasm]
   Genes: Avin_10430 or Avin_31800

390. Sodium proton antiporter (H:NA is 2) (periplasm) (NAt3_2pp)
   2 H+ [periplasm] + Sodium [cytosol] => 2 H+ [cytosol] + Sodium [periplasm]
   Genes: Avin_10430

391. Ammonia reversible transport (periplasm) (NH4tpp)
   Ammonium [periplasm] <=> Ammonium [cytosol]
   Genes: Avin_47780

392. Phosphate transport via ABC system (uptake, periplasm) (PIuabcpp), EC 3.6.3.27
   ATP [cytosol] + H2O [cytosol] + Phosphate [periplasm] => H+ [cytosol] + ADP [cytosol] + 2 Phosphate [cytosol]
   Genes: Avin_48570 and Avin_48580 and Avin_05090 and Avin_48600

393. L-proline transport via ABC system (periplasm) (PROabcpp)
   ATP [cytosol] + L-Proline [periplasm] + H2O [cytosol] => H+ [cytosol] + ADP [cytosol] + Phosphate [cytosol] + L-Proline [cytosol]
   Genes: Avin_50610

394. L-proline reversible transport via proton symport (periplasm) (PROt2rpp)
   H+ [periplasm] + L-Proline [periplasm] <=> H+ [cytosol] + L-Proline [cytosol]
   Genes: Avin_50610

395. Na+/Proline-L symporter (periplasm) (PROt4pp)
   Sodium [periplasm] + L-Proline [periplasm] => L-Proline [cytosol] + Sodium [cytosol]
   Genes: Avin_50610

396. Putrescine transport via ABC system (periplasm) (PTRCabcpp), EC 3.6.3.31
   Putrescine [periplasm] + ATP [cytosol] + H2O [cytosol] => H+ [cytosol] + ADP [cytosol] + Phosphate [cytosol] + Putrescine [cytosol]
   Genes: (Avin_48730 or Avin_48740) and Avin_48750 and Avin_48760

397. Ferrichrome transport via ton system (extracellular) (FECRMtonex)
   H+ [periplasm] + Ferrichrome [extracellular space] => H+ [cytosol] + Ferrichrome [periplasm]
   Genes: (Avin_22630 and Avin_08080 and Avin_10620 and Avin_10630) or Avin_21710 or Avin_21840 or Avin_37010 or Avin_37020 or Avin_08080 or Avin_05000 or Avin_04960 or Avin_03160 or Avin_50330 or Avin_50330 or Avin_50340 or Avin_50350